Organism: Homo sapiens

Regulation collected from pathway and interaction resources:
Signalling regulators without a cited paper, each activates [this complex]: LYN, SYK [KEGG-MEDICUS]

Intercellular roles and location: adhesion, cell adhesion, plasma membrane, receptor, transmembrane

Target: CD19+CD81+CR2+IFITM1
Identifier: complex of P13164_P15391_P20023_P60033